SynGO synapse annotation of Napa
Organism: Rattus norvegicus
Type: Gene Ontology causal activity model
Rationale: SNAP= soluble N-ethylmaleimide fusion protein attachment protein. Subcellular fractionation and Western Blot with an isoform-specific antibody against alpha-SNAP indicates that alpha-SNAP is present in membrane and soluble fractions of synaptosomes (Fig.3). Immunohistochemical analysis indicates the presence of alphaSNAP in cell bodies of neuron and glia and in synapse-rich areas in some brain regions (e.g. hippocampal mossy fiber terminals (Fig. 4). Pre-embedding electron microscopy of tissue sections and crude synaptic membranes indicates the presence of diffuse alpha-SNAP immunoreactivity in both pre- and postsynaptic regions (Fig.6), often close to synaptic vesicles (e.g. Fig.5A, in the NMJ). Isoform-specific anti-SNAP antibodies were raised to the sequences:(C)LRIKKTIQGDEEDLR (anti-α-SNAP, residues 281-295 of α-SNAP). Immunoblotting analysis demonstrates the specificity of the antibody (Fig.1). Experimental description: Subcellular fractions of rat brain homogenate were prepared according to procedures originally described by...
Gene products: Napa

Annotated activities:
1. activity of Napa [PMID 11718992]
   occurs in: presynapse (part of brain) [PMID 11718992]